5-carboxymethyl-2-hydroxymuconate Delta-isomerase
Rhea reaction RHEA:18813

Enzyme classification: EC 5.3.3.10, 5-carboxymethyl-2-hydroxymuconate Delta-isomerase
Equation: (2E,4Z)-5-hydroxypenta-2,4-diene-1,2,5-tricarboxylate = (3E,5R)-5-carboxy-2-oxohept-3-enedioate
Left side:
- (2E,4Z)-5-hydroxypenta-2,4-diene-1,2,5-tricarboxylate [(2E,4Z)-5-hydroxypenta-2,4-diene-1,2,5-tricarboxylate(3−)]: CHEBI:47961; formula C8H5O7, charge -3; SMILES O=C([O-])C/C(=C\C=C(/O)C(=O)[O-])C(=O)[O-]
Right side:
- (3E,5R)-5-carboxy-2-oxohept-3-enedioate [(2R,3E)-5-oxopent-3-ene-1,2,5-tricarboxylate]: CHEBI:87491; formula C8H5O7, charge -3; SMILES O=C([O-])C[C@H](/C=C/C(=O)C(=O)[O-])C(=O)[O-]
Reaction SMILES (left to right): O=C([O-])C/C(=C\C=C(/O)C(=O)[O-])C(=O)[O-]>>O=C([O-])C[C@H](/C=C/C(=O)C(=O)[O-])C(=O)[O-]
Status: approved, chemically balanced.
Gene Ontology function: GO:0008704 5-carboxymethyl-2-hydroxymuconate delta-isomerase activity
Cross-references: MetaCyc 5.3.3.10-RXN; KEGG R04379
Comment: Johnson, W.H.; Hajipour, G.; Whitman, C.P. Stereochemical studies of 5-(carboxymethyl)-2-hydroxymuconate isomerase and 5-(carboxymethyl)-2-oxo-3-hexene-1,6-dioate decarboxylase from Escherichia coli C: mechanistic and evolutionary implications. J. Am. Chem. Soc. 117, 8719-8726 (1995)

Enzymes curated in Swiss-Prot (4 proteins, 2 organisms):
- Escherichia coli: hpcE, Homoprotocatechuate catabolism bifunctional isomerase/decarboxylase (P37352; experimental; PMID:8223600); hpcD, 5-carboxymethyl-2-hydroxymuconate Delta-isomerase (Q05354; experimental; PMID:2194841); hpaG, 4-hydroxyphenylacetate degradation bifunctional isomerase/decarboxylase (Q46978; by similarity)
- Salmonella dublin: hpaG, 4-hydroxyphenylacetate degradation bifunctional isomerase/decarboxylase (Q9RPU5; by similarity)

Literature: PMID:11863436, PMID:2194841, PMID:8223600, PMID:7026235
